MNXR115507: Actinidia anionic protease

Reaction: kissper + kith = kiwellin + H2O
Not balanced or not checked.
EC numbers: 3.4.22.14 (actinidain)

The same reaction in each source database:
- MetaCyc 3.4.22.14-RXN: kiwellin + H2O => kissper + kith
- ModelSEED rxn18120 (Actinidia anionic protease; 3.4.22.14-RXN.c; actinidain; actinidin; proteinase A2 of Actinidia chinensis): H2O + kiwellin = kissper + kith
